Oip5os1 mouse PMID:34142046
Organism: Mus musculus
Type: Gene Ontology causal activity model
Gene products: Oip5os1

Activities:
1. activity of Oip5os1 [mutant phenotype: PMID 34142046]
   is causally upstream of or within step 2 (heart development) [mutant phenotype: PMID 34142046]
2. heart development
   happens during: response to wounding [PMID 34142046]
   in females, not males
3. activity of Oip5os1 [mutant phenotype: PMID 34142046]
   is causally upstream of or within gene expression [mutant phenotype: PMID 34142046]